Organism: Homo sapiens
Source: HPMR, subsubclass

Members (3):
1. ADGRB1, ADGRB2, ADGRB3

Category: Angiogenesis inhibitor receptor